Organism: Homo sapiens

Subunits:
Integrin alpha-9 (ITGA9, UniProt Q13797). Integrin alpha-9/beta-1 (ITGA9:ITGB1) is a receptor for VCAM1, cytotactin and osteopontin. It recognizes the sequence A-E-I-D-G-I-E-L in cytotactin.
Integrin beta-1 (ITGB1, UniProt P05556)
Tenascin (TNC, UniProt P24821). Extracellular matrix protein implicated in guidance of migrating neurons as well as axons during development, synaptic plasticity as well as neuronal regeneration. Promotes neurite outgrowth from cortical neurons grown on a monolayer of astrocytes. Ligand for integrins alpha-8/beta-1, alpha-9/beta-1, alpha-V/beta-3 and alpha-V/beta-6.

Enzyme or complex: ITGA9-ITGB1-TNC complex